3,5,7-Trioxododecanoyl-CoA
KEGG compound C20413

Properties:
Formula: C33H52N7O20P3S
Exact mass: 991.2201
Mol weight: 991.79

Reactions:
3 Malonyl-CoA + Hexanoyl-CoA <=> 3 CoA + 3,5,7-Trioxododecanoyl-CoA + 3 CO2 (R10171, EC 2.3.1.206)
3,5,7-Trioxododecanoyl-CoA <=> CoA + 2,4-Dihydroxy-6-pentylbenzoate (R10278, EC 4.4.1.26)

Pathways:
Biosynthesis of various plant secondary metabolites (map00999)
Metabolic pathways (map01100)
Biosynthesis of secondary metabolites (map01110)

Modules:
Cannabidiol biosynthesis, malonyl-CoA => cannabidiol/dronabinol (M00894)

Cross-references:
PubChem: 163312150
